Regulation of retinal function via autophogosome biogenesis by the RPGR-RAB37 association (Human)
GO-CAM causal activity model. Organism: Homo sapiens.
Gene products: RAB37, RPGR

Activities in causal order:
1. guanyl-nucleotide exchange factor activity, enabled by RPGR [sequence similarity: GO_REF:0000024]
   input: GTP(4-) [GO_REF:0000024]
   occurs in: photoreceptor connecting cilium [GO_REF:0000024]
   part of: regulation of GTPase activity (part of eye photoreceptor cell development) [GO_REF:0000024]
   directly positively regulates (+) step 2 (RAB37 G protein activity)

2. G protein activity, enabled by RAB37 [mutant phenotype: PMID 38536817]
   occurs in: photoreceptor connecting cilium [GO_REF:0000024]
   part of: positive regulation of autophagy (part of regulation of eye photoreceptor cell development) [GO_REF:0000024]